Regulon: MetJ regulon
Organism: Shewanella sp ANA-3
Source: RegPrecise 3
Regulator type: Transcription factor
Regulation mode: repressor
Size: 14 genes in 12 operons
Method: comparative genomics reconstruction; positions are relative to the first gene's start codon
Biological process: Methionine biosynthesis; Methionine metabolism
Effector: S-adenosylmethionine
Regulator family: MetJ
Regulator locus tag: Shewana3_3615
Regulog: MetJ - Shewanellaceae

Regulated operons:
- metF. Sites: GGACATAT-(0)-AGACGTCC at -101 (score 6.4); AGACGTCC-(0)-AAACGTCC at -93 (score 6.8). Genes: metF (Shewana3_3612): 5,10-methylenetetrahydrofolate reductase (EC 1.5.1.20).
- COG3126-metA. Sites: GGGCGTAT-(0)-AGACATCC at -48 (score 5.8); AGACATCC-(0)-AGAAGTCT at -40 (score 6.7). Genes: COG3126 (Shewana3_2773): Lipoprotein-related protein; metA (Shewana3_2772): Homoserine O-succinyltransferase (EC 2.3.1.46).
- metB-metL. Sites: AGACGTCT-(0)-AAACGTCT at -94 (score 7.3); AGACGTCC-(0)-AGACATCT at -39 (score 7.2). Genes: metB (Shewana3_3614): Cystathionine gamma-synthase (EC 2.5.1.48); metL (Shewana3_3613): Aspartokinase (EC 2.7.2.4) / Homoserine dehydrogenase (EC 1.1.1.3).
- metH. Sites: GGACGTCT-(0)-ATACGTAT at -117 (score 6.3); ATACGTAT-(0)-AAATGTCC at -109 (score 5.7). Genes: metH (Shewana3_3282): 5-methyltetrahydrofolate--homocysteine methyltransferase (EC 2.1.1.13).
- metE. Sites: AAACTTCT-(0)-AGACGTCC at -127 (score 6.6); AGACGTCC-(0)-AGACGCCC at -119 (score 6.5). Genes: metE (Shewana3_3469): 5-methyltetrahydropteroyltriglutamate--homocysteine methyltransferase (EC 2.1.1.14).
- metK. Site: AGCCGTCT-(0)-AGATGTAG at -59 (score 5.8). Genes: metK (Shewana3_3354): S-adenosylmethionine synthetase (EC 2.5.1.6).
- metY. Sites: AAATTTTT-(0)-AGACTTCT at -185 (score 5.7); AGACTTCT-(0)-AGATGTCT at -177 (score 6.9). Genes: metY (Shewana3_0930): O-acetylhomoserine sulfhydrylase (EC 2.5.1.49) / O-succinylhomoserine sulfhydrylase (EC 2.5.1.48).
- metR. Sites: GGGCGTCT-(0)-GGACGTCT at -97 (score 6.3); GGACGTCT-(0)-AGAAGTTT at -89 (score 6.4). Genes: metR (Shewana3_3470): Homocysteine-responsive transcriptional regulator of methionine metabolism, LysR family.
- metJ. Sites: AGATGTCT-(0)-GGACGTCT at -181 (score 7); GGACGTCT-(0)-AAATGTAC at -173 (score 6); AGGCGTTA-(0)-AGACGTTT at -134 (score 5.6); AGACGTTT-(0)-AGACGTCT at -126 (score 7.3); AGACGTCT-(0)-AAACATAA at -118 (score 6.1). Genes: metJ (Shewana3_3615): S-adenosylmethionine-responsive transcriptional repressor MetJ.
- msrA. Site: AGCCATCT-(0)-AGACTTCT at -29 (score 6.5). Genes: msrA (Shewana3_2133): Peptide methionine sulfoxide reductase MsrA (EC 1.8.4.11).
- metT. Sites: AAACATCT-(0)-AGACGTCT at -152 (score 7.1); AGACGTCT-(0)-AGATTGAC at -144 (score 5.6). Genes: metT (Shewana3_0918): Methionine transporter MetT, NhaC antiporter family.
- btuB. Site: ATCCGTAT-(0)-AGACGTCT at -431 (score 6.2). Genes: btuB (Shewana3_3472): TonB-dependent outer membrane transporter for vitamin B12.
